RDH13 (Homo sapiens): relations recorded in Comparative Toxicogenomics Database
Gene-to-gene relations here were derived automatically, often by joining two papers through a shared chemical. They need not mean that one gene acts on the other.

RDH13 has its expression controlled by INS [PMID 28628672].
RDH13 is affected by 3-isobutyl-1-methyl-7H-xanthine [PMID 28628672]; 4,4'-sulfonyldiphenol [PMID 28628672]; aristolochic acid A [PMID 33212167]; benzo[a]pyrene [PMID 27901495, 30157460]; benzo[a]pyrene diol epoxide I [PMID 19150397]; benzo[e]pyrene [PMID 30157460]; bisphenol A [PMID 28628672, 33376534, 34186270]; bisphenol F [PMID 34186270]; bortezomib [PMID 20977926]; coumestrol [PMID 19167446]; dexamethasone [PMID 28628672]; dioxygen [PMID 26516004]; indometacin [PMID 28628672]; lead(0) [PMID 19921347]; methapyrilene [PMID 30157460]; testosterone [PMID 33359661]; valproic acid [PMID 17963808, 25979313].